RANBP2: innate immunity interactions
Curated in InnateDB. Organism: Homo sapiens.

ADRB2 interacts with RANBP2 (physical association). coimmunoprecipitation, epithelial cell, embryonic kidney cell line, PMID 23798571; affinity chromatography technology, PMID 23798571
EED interacts with RANBP2 (physical association). anti bait coimmunoprecipitation, epithelial cell, prostate gland, PMID 24457600; affinity chromatography technology, PMID 24457600
RANBP2 interacts with Stat3 (physical association). pull down, epithelial cell, embryonic kidney cell line, PMID 24013128
RNF2 interacts with RANBP2 (physical association). anti bait coimmunoprecipitation, epithelial cell, prostate gland, PMID 24457600; affinity chromatography technology, PMID 24457600
SUZ12 interacts with RANBP2 (physical association). anti bait coimmunoprecipitation, epithelial cell, prostate gland, PMID 24457600; affinity chromatography technology, PMID 24457600
WAS interacts with RANBP2 (physical association). coimmunoprecipitation, epithelial cell, cervical carcinoma cell, PMID 24872192